MNXR114636: 2-dehydro-3-deoxy-L-rhamnonate:NAD+ 4-oxidoreductase

Reaction: NADH + 2,4-didehydro-3-deoxy-L-rhamnonate + H(+) = 2-dehydro-3-deoxy-L-rhamnonate + NAD(+)
Mass and charge balanced.
EC numbers: 1.1.1.401 (2-dehydro-3-deoxy-L-rhamnonate dehydrogenase (NAD(+)))

The same reaction in each source database:
- KEGG R11339 (2-dehydro-3-deoxy-L-rhamnonate:NAD+ 4-oxidoreductase): 2-Dehydro-3-deoxy-L-rhamnonate + NAD+ <=> 2,4-Diketo-3-deoxy-L-fuconate + NADH + H+
- MetaCyc RXN-12095: 2-dehydro-3-deoxy-L-rhamnonate + NAD+ => 2,4-didehydro-3-deoxy-L-fuconate + NADH + H+
- Rhea 36499: 2-dehydro-3-deoxy-L-rhamnonate + NAD(+) = 2,4-didehydro-3-deoxy-L-rhamnonate + NADH + H(+)
- ModelSEED rxn22385 (L-2-keto-3-deoxyrhamnoate 4-dehydrogenase; RXN-12095.c): NAD + 2-Dehydro-3-deoxy-L-rhamnonate = NADH + H+ + L-2,4-diketo-3-deoxyrhamnonate
